# D-Amino acid
KEGG compound C00405

[Properties]
  Formula: C2H4NO2R

[Reactions]
  L-Amino acid <=> D-Amino acid (R01265, EC 5.1.1.10)
  D-Amino acid + H2O + Oxygen <=> 2-Oxo acid + Ammonia + Hydrogen peroxide (R01340, EC 1.4.3.3)
  D-Amino acid + Pyruvate <=> 2-Oxo acid + D-Alanine (R01344, EC 2.6.1.21)
  N-Carbamoyl-D-amino acid + H2O <=> D-Amino acid + Ammonia + CO2 (R02190, EC 3.5.1.77)
  Acetyl-CoA + D-Amino acid <=> CoA + N-Acetyl-D-amino acid (R02191, EC 2.3.1.36)
  N-Acyl-D-amino acid + H2O <=> Carboxylate + D-Amino acid (R02192, EC 3.5.1.81)
  D-Ornithine + 2-Oxo acid <=> 5-Amino-2-oxopentanoic acid + D-Amino acid (R02459, EC 2.6.1.21)
  D-Lysine + 2-Oxo acid <=> 6-Amino-2-oxohexanoate + D-Amino acid (R02851, EC 2.6.1.21)
  D-Arginine + 2-Oxo acid <=> 5-Guanidino-2-oxopentanoate + D-Amino acid (R02924, EC 2.6.1.21)
  D-Amino acid + H2O + Acceptor <=> 2-Oxo acid + Ammonia + Reduced acceptor (R07166, EC 1.4.99.6)
  D-Amino acid + H2O + Quinone <=> 2-Oxo acid + Ammonia + Hydroquinone (R09493, EC 1.4.5.1)

[Comment]
  Generic compound in reaction hierarchy

[Cross-references]
  PubChem: 3695
  ChEBI: 16733
